Organism: Homo sapiens
Source: CORUM
Cell line: Sf9 cells
Purification: coimmunoprecipitation
Reference: PMID 25733868

Subunits (3):
- GNAS (GNAS complex locus): Guanine nucleotide-binding protein G(s) subunit alpha isoforms short
- GNB4 (G protein subunit beta 4): Guanine nucleotide-binding protein subunit beta-4
- GNG12 (G protein subunit gamma 12): Guanine nucleotide-binding protein G(I)/G(S)/G(O) subunit gamma-12

Complex: Heterotrimeric G protein complex (GNAS-L, GNB4, GNG12)
GNAS is alternatively spliced, the variant in this complex is GNAS-L.
Synonyms: GNAS-L-GNB4-GNG12 complex; G protein alpha-beta-gamma trimer; G-protein alpha(s)-L-beta4-gamma12 complex
Functions: heterotrimeric G-protein complex; signal transduction; regulation of G protein-coupled receptor signaling pathway
